Pathway figure: Proposed pathway of l-glutamate biosynthesis in C
Paper: Genome-Scale Model for Clostridium acetobutylicum: Part I. Metabolic Network Resolution and Analysis. Ryan S. Senger, et al. Biotechnol Bioeng. ;101(5):1036-1052. PMC2760220, F5

Caption: Proposed pathway of l-glutamate biosynthesis in C. acetobutylicum given: (i) an intracellular l-glutamate solute pool and (ii) reversibility of the l-arginine biosynthesis pathway in C. acetobutylicum. The pathway produces 1 mol of l-glutamate per mole of l-ornithine processed. Moles of l-glutamate produced (positive number) or consumed (negative number) at each step are shown in dashed circles. The pathway loop (closed by dashed line) begins and terminates with N-acetyl-l-glutamate. The primary metabolism of C. acetobutylicum produces weak acids (notably acetate and butyrate) during exponential growth. Weak acids have been shown to inhibit intracellular l-glutamate solute pool accumulation in other clostridia (). Not all reaction details, including charge-balances, are shown here.
